Type: synthetic organic, approved drug

Targets:
- Sodium/glucose cotransporter 1 [SLC5A1] (inhibitor, inhibition; pIC50 7.4; human; PMID 22739142)
- Sodium/glucose cotransporter 2 [SLC5A2] (inhibitor, inhibition; pIC50 8.7; human; PMID 22739142)

Ligand: sotagliflozin